Kaposi Sarcoma Herpes Virus Latency Associated Nuclear Antigen Protein Release the G2/M Cell Cycle Blocks by Modulating ATM/ATR Mediated Checkpoint Pathway
Kaposi Sarcoma Herpes Virus Latency Associated Nuclear Antigen Protein Release the G2/M Cell Cycle Blocks by Modulating ATM/ATR Mediated Checkpoint Pathway. Amit Kumar, et al. PLoS One. 2014;9(6):e100228. PMC4074033, F6

Nocodazole treatment reduces the level of phosphorylated Cdc2. The viral nuclear antigen LANA binds directly to Chk2, which may result in the phosphorylation of Cdc25c and sequester it in the cytoplasm. Thus, it may be unable to regulate the phosphorylation of nuclear Cdc2 resulting the activation of cyclin B-Cdc2 and progression through the G2/M phase, releasing the nocodozole induced block.

Text mining of the figure suggests these Homo sapiens genes: ATR, ATM, CDC25C
